Ortholog: sedoheptulose-bisphosphatase
KEGG ortholog K22315
Symbol: SHB17
EC: 3.1.3.37

[Functional classification]
- KEGG Orthology (KO) > Not Included in Pathway or Brite > Unclassified: metabolism > Enzymes with EC numbers
- Enzymes > 3. Hydrolases > 3.1  Acting on ester bonds > 3.1.3  Phosphoric-monoester hydrolases > 3.1.3.37  sedoheptulose-bisphosphatase

[Genes in model organisms]
- Saccharomyces cerevisiae (budding yeast): SHB17

[Cross-references]
- COG: COG0406
- GO: 0050278

[References]
- Clasquin MF et al. Riboneogenesis in yeast. Cell 145:969-80 (2011) PMID:21663798
